Transport, Outer Membrane in Escherichia coli O55:H7 str. CB9615
Subsystem of iG2583_1286, a genome-scale metabolic model of Escherichia coli O55:H7 str. CB9615. It holds 46 reactions and 24 genes.

reaction | equation | compartment | EC | gene rule | PMID
14GLUCANtexi: 1,4-alpha-D-glucan transport via diffusion (extracellular to periplasm) irreversible | 1,4-alpha-D-glucan [extracellular space] → 1,4-alpha-D-glucan [periplasm] | several | 2.4.1.161 | lamB [G2583_4861] | -
ACNAMtex: N-acetylneuraminate transport via diffusion (extracellular to periplasm) | N-Acetylneuraminate [extracellular space] ⇌ N-Acetylneuraminate [periplasm] | several | - | nanC [G2583_5112] or ompF [G2583_1164] or ompC [G2583_2756] | -
ADNtex: Adenosine transport via diffusion (extracellular to periplasm) | Adenosine [extracellular space] ⇌ Adenosine [periplasm] | several | - | tsx [G2583_0522] | -
ADOCBLtonex: Adenosylcobalimin transport via ton system (extermal) | Adenosylcobalamin [extracellular space] + H+ [periplasm] → Adenosylcobalamin [periplasm] + H+ [cytosol] | several | - | btuB [G2583_4781] and (tonB [G2583_1525] and exbD [G2583_3729] and exbB [G2583_3730]) | -
ARBTNtex: Aerobactin secretion (to extracellular) | Aerobactin minus Fe3 [periplasm] + H+ [periplasm] → Aerobactin minus Fe3 [extracellular space] + H+ [cytosol] | several | - | - | -
CBItonex: Cobinamide transport via ton system (extermal) | Cobinamide [extracellular space] + H+ [periplasm] → Cobinamide [periplasm] + H+ [cytosol] | several | - | btuB [G2583_4781] and (tonB [G2583_1525] and exbD [G2583_3729] and exbB [G2583_3730]) | -
ARBTNtonex: Aerobactin transport via ton system (extracellular) | Aerobactin [extracellular space] + H+ [periplasm] → Aerobactin [periplasm] + H+ [cytosol] | several | - | - | -
CBL1tonex: Cob(1)alamin transport via ton system (extermal) | Cob(I)alamin [extracellular space] + H+ [periplasm] → Cob(I)alamin [periplasm] + H+ [cytosol] | several | - | btuB [G2583_4781] and (tonB [G2583_1525] and exbD [G2583_3729] and exbB [G2583_3730]) | -
CMtpp: Chloramphenicol transport via TolC system | Chloramphenicol [periplasm] + H+ [periplasm] → Chloramphenicol [extracellular space] + H+ [cytosol] | several | - | acrA [G2583_0575] and acrD [G2583_2992] and tolC [G2583_3761] | -
CPGNtonex: Coprogen transport via ton system (extracellular) | Coprogen [extracellular space] + H+ [periplasm] → Coprogen [periplasm] + H+ [cytosol] | several | - | fhuE [G2583_1362] and (tonB [G2583_1525] and exbD [G2583_3729] and exbB [G2583_3730]) | -
CUt3: Copper transport out via proton antiport | Cu+ [cytosol] + H+ [extracellular space] → Cu+ [extracellular space] + H+ [cytosol] | several | - | cusC [G2583_0733] and cusF [G2583_0734] and cusB [G2583_0735] and cusA [G2583_0736] | -
DADNtex: Deoxyadenosine transport via diffusion (extracellular to periplasm) | Deoxyadenosine [extracellular space] ⇌ Deoxyadenosine [periplasm] | several | - | tsx [G2583_0522] | -
DCYTtex: Deoxycytidine transport via diffusion (extracellular to periplasm) | Deoxycytidine [extracellular space] ⇌ Deoxycytidine [periplasm] | several | - | tsx [G2583_0522] | -
DDCAtexi: Fatty acid (dodecanoate) transport via facilitated irreversible diffusion (extracellular to periplasm) | Dodecanoate (n-C12:0) [extracellular space] → Dodecanoate (n-C12:0) [periplasm] | several | - | fadL [G2583_2880] | -
DOXRBCNtpp: Doxorubicin transport via TolC system | Doxorubicin [periplasm] + H+ [periplasm] → Doxorubicin [extracellular space] + H+ [cytosol] | several | - | acrA [G2583_0575] and acrD [G2583_2992] and tolC [G2583_3761] | -
DURItex: Deoxyuridine transport via diffusion (extracellular to periplasm) | Deoxyuridine [extracellular space] ⇌ Deoxyuridine [periplasm] | several | - | tsx [G2583_0522] | -
FE3HOXtonex: Fe(III)hydroxamine transport via ton system (extracellular) | Fe(III)hydroxamate [extracellular space] + H+ [periplasm] → Fe(III)hydroxamate [periplasm] + H+ [cytosol] | several | - | fhuA [G2583_0154] and (tonB [G2583_1525] and exbD [G2583_3729] and exbB [G2583_3730]) | -
FE3DHBZStonex: Ferric 2,3-dihydroxybenzoylserine transport via ton system (extracellular) | Ferric 2,3-dihydroxybenzoylserine [extracellular space] + H+ [periplasm] → Ferric 2,3-dihydroxybenzoylserine [periplasm] + H+ [cytosol] | several | - | (fiu [G2583_1033] and (tonB [G2583_1525] and exbD [G2583_3729] and exbB [G2583_3730])) or (cirA [G2583_2698] and (tonB [G2583_1525] and exbD [G2583_3729] and exbB [G2583_3730])) | -
FUSAtpp: Fusidic acid transport via TolC system | Fusidic acid [periplasm] + H+ [periplasm] → Fusidic acid [extracellular space] + H+ [cytosol] | several | - | acrA [G2583_0575] and acrD [G2583_2992] and tolC [G2583_3761] | -
FECRMtonex: Ferrichrome transport via ton system (extracellular) | Ferrichrome [extracellular space] + H+ [periplasm] → Ferrichrome [periplasm] + H+ [cytosol] | several | - | fhuA [G2583_0154] and (tonB [G2583_1525] and exbD [G2583_3729] and exbB [G2583_3730]) | -
GLCtex_copy2: Glucose transport via diffusion (extracellular to periplasm) | D-Glucose [extracellular space] → D-Glucose [periplasm] | several | - | lamB [G2583_4861] | -
FEENTERtonex: Fe-enterobactin transport via ton system (extracellular) | Fe-enterobactin [extracellular space] + H+ [periplasm] → Fe-enterobactin [periplasm] + H+ [cytosol] | several | - | fepA [G2583_0746] and (tonB [G2583_1525] and exbD [G2583_3729] and exbB [G2583_3730]) | -
GUAtex: Guanine transport via diffusion (extracellular to periplasm) | Guanine [extracellular space] ⇌ Guanine [periplasm] | several | - | tsx [G2583_0522] | -
FEOXAMtonex: Ferroxamine transport via ton system (extracellular) | Generic ferrioxamine-Fe-III [extracellular space] + H+ [periplasm] → Generic ferrioxamine-Fe-III [periplasm] + H+ [cytosol] | several | - | fhuA [G2583_0154] and (tonB [G2583_1525] and exbD [G2583_3729] and exbB [G2583_3730]) | -
HDCAtexi: Hexadecanoate transport via facilitated irreversible diffusion (extracellular to periplasm) | Hexadecanoate (n-C16:0) [extracellular space] → Hexadecanoate (n-C16:0) [periplasm] | several | - | fadL [G2583_2880] | -
HDCEAtexi: Hexadecenoate transport via facilitated irreversible diffusion (extracellular to periplasm) | Hexadecenoate (n-C16:1) [extracellular space] → Hexadecenoate (n-C16:1) [periplasm] | several | - | fadL [G2583_2880] | -
INStex: Inosine transport via diffusion (extracellular to periplasm) | Inosine [extracellular space] ⇌ Inosine [periplasm] | several | - | tsx [G2583_0522] | -
MINCYCtpp: Minocycline transport via TolC system | H+ [periplasm] + Minocycline [periplasm] → H+ [cytosol] + Minocycline [extracellular space] | several | - | acrA [G2583_0575] and acrD [G2583_2992] and tolC [G2583_3761] | -
MINOHPtexi: Myo-inositol phosphate transport via diffusion (extracellular to periplasm) | Myo-Inositol hexakisphosphate [extracellular space] → Myo-Inositol hexakisphosphate [periplasm] | several | - | - | -
MALTHXtexi: Maltohexaose transport via diffusion (extracellular to periplasm) irreversible | Maltohexaose [extracellular space] → Maltohexaose [periplasm] | several | - | lamB [G2583_4861] | -
MALTPTtexi: MaltopentaoseMaltotriose transport via diffusion (extracellular to periplasm) irreversible | Maltopentaose [extracellular space] → Maltopentaose [periplasm] | several | - | lamB [G2583_4861] | -
MALTTRtexi: Maltotriose transport via diffusion (extracellular to periplasm) irreversible | Maltotriose [extracellular space] → Maltotriose [periplasm] | several | - | lamB [G2583_4861] | -
MALTTTRtexi: MaltotetraoseMaltotriose transport via diffusion (extracellular to periplasm) irreversible | Maltotetraose [extracellular space] → Maltotetraose [periplasm] | several | - | lamB [G2583_4861] | -
MALTtexi: MaltoseMaltotriose transport via diffusion (extracellular to periplasm) irreversible | Maltose [extracellular space] → Maltose [periplasm] | several | - | lamB [G2583_4861] | -
OCDCAtexi: Octadecanoate transport via facilitated irreversible diffusion (extracellular to periplasm) | Octadecanoate (n-C18:0) [extracellular space] → Octadecanoate (n-C18:0) [periplasm] | several | - | fadL [G2583_2880] | -
OCDCEAtexi: Octadecenoate (n-C18:1) transport via facilitated irreversible diffusion (extracellular to periplasm) | Octadecenoate (n-C18:1) [extracellular space] → Octadecenoate (n-C18:1) [periplasm] | several | - | fadL [G2583_2880] | -
PHEMEtiex: Protoheme transport irreversible out via diffusion (periplasm to extracellular) | Protoheme [periplasm] → Protoheme [extracellular space] | several | - | - | -
TTDCAtexi: Tetradecanoate transport via facilitated irreversible diffusion (extracellular to periplasm) | Tetradecanoate (n-C14:0) [extracellular space] → Tetradecanoate (n-C14:0) [periplasm] | several | - | fadL [G2583_2880] | -
TTDCEAtexi: Tetradecenoate transport via facilitated irreversible diffusion (extracellular to periplasm) | Tetradecenoate (n-C14:1) [extracellular space] → Tetradecenoate (n-C14:1) [periplasm] | several | - | fadL [G2583_2880] | -
TTRCYCtpp: Tetracycline transport via TolC system | H+ [periplasm] + Tetracycline [periplasm] → H+ [cytosol] + Tetracycline [extracellular space] | several | - | acrA [G2583_0575] and acrD [G2583_2992] and tolC [G2583_3761] | -
URItex: Uridine transport via diffusion (extracellular to periplasm) | Uridine [extracellular space] ⇌ Uridine [periplasm] | several | - | tsx [G2583_0522] | -
HPAtex: 4-hydroxyphenylacetate transport via diffusion (extracellular to periplasm) | 4-Hydroxyphenylacetate [extracellular space] ⇌ 4-Hydroxyphenylacetate [periplasm] | several | - | phoE [G2583_0277] or ompF [G2583_1164] or ompN [G2583_1752] or ompC [G2583_2756] | -
NOVBCNtex: Novobiocin transport via diffusion (extracellular to periplasm) | Novobiocin [extracellular space] ⇌ Novobiocin [periplasm] | several | - | none (spontaneous) | -
NOVBCNtpp: Novobiocin transport via TolC system | H+ [periplasm] + Novobiocin [periplasm] → H+ [cytosol] + Novobiocin [extracellular space] | several | - | acrA [G2583_0575] and acrD [G2583_2992] and tolC [G2583_3761] | -
RFAMPtex: Rifampin transport via diffusion (extracellular to periplasm) | Rifampin [extracellular space] ⇌ Rifampin [periplasm] | several | - | none (spontaneous) | -
RFAMPtpp: Rifampin transport via TolC system | H+ [periplasm] + Rifampin [periplasm] → H+ [cytosol] + Rifampin [extracellular space] | several | - | acrA [G2583_0575] and acrD [G2583_2992] and tolC [G2583_3761] | -

Genes: lamB, nanC, ompF, ompC, tsx, btuB, tonB, exbD, exbB, acrA, acrD, tolC, fhuE, cusC, cusF, cusB, cusA, fadL, fhuA, fiu, cirA, fepA, phoE, ompN